MNXR193498: reaction in the MetaNetX namespace

Reaction: UDP (MNXM1102128) + alpha-D-Gal-(1->3)-beta-D-Gal-(1->3)-alpha-D-GalNAc-(1->3)-alpha-D-GlcNAc-PP-undecaprenol (MNXM1132534) + H(+) (MNXM1) = UDP-alpha-D-galactose (MNXM1104754) + beta-D-Gal-(1->3)-alpha-D-GalNAc-(1->3)-alpha-D-GlcNAc-PP-Und (MNXM1132533)
Mass and charge balanced.
Compounds:
- UDP (MNXM1102128; chebi:58223), C9H11N2O12P2, charge -3, SMILES O=C1C=CN([C@@H]2O[C@H](COP(=O)([O-])OP(=O)([O-])[O-])[C@@H](O)[C@H]2O)C(=O)N1
- alpha-D-Gal-(1->3)-beta-D-Gal-(1->3)-alpha-D-GalNAc-(1->3)-alpha-D-GlcNAc-PP-undecaprenol (MNXM1132534; metacycM:CPD-23794), C83H136N2O27P2, charge -2, SMILES CC(=O)N[C@H]1[C@@H](O[C@H]2[C@H](O)[C@@H](CO)O[C@H](OP(=O)([O-])OP(=O)([O-])OC/C=C(/C)CC/C=C(/C)CC/C=C(/C)CC/C=C(/C)CC/C=C(/C)CC/C=C(/C)CC/C=C(/C)CC/C=C(/C)CC/C=C(/C)CC/C=C(/C)CCC=C(C)C)[C@@H]2NC(C)=O)O[C@H](CO)[C@H](O)[C@@H]1O[C@@H]1O[C@H](CO)[C@H](O)[C@H](O[C@H]2O[C@H](CO)[C@H](O)[C@H](O)[C@H]2O)[C@H]1O
- H(+) (MNXM1; mnx:PROTON), H, charge 1, SMILES [H+]
- UDP-alpha-D-galactose (MNXM1104754; chebi:66914), C15H22N2O17P2, charge -2, SMILES O=C1C=CN([C@@H]2O[C@H](COP(=O)([O-])OP(=O)([O-])O[C@H]3O[C@H](CO)[C@H](O)[C@H](O)[C@H]3O)[C@@H](O)[C@H]2O)C(=O)N1
- beta-D-Gal-(1->3)-alpha-D-GalNAc-(1->3)-alpha-D-GlcNAc-PP-Und (MNXM1132533; metacycM:CPD-23793), C77H126N2O22P2, charge -2, SMILES CC(=O)N[C@H]1[C@@H](O[C@H]2[C@H](O)[C@@H](CO)O[C@H](OP(=O)([O-])OP(=O)([O-])OC/C=C(/C)CC/C=C(/C)CC/C=C(/C)CC/C=C(/C)CC/C=C(/C)CC/C=C(/C)CC/C=C(/C)CC/C=C(/C)CC/C=C(/C)CC/C=C(/C)CCC=C(C)C)[C@@H]2NC(C)=O)O[C@H](CO)[C@H](O)[C@@H]1O[C@@H]1O[C@H](CO)[C@H](O)[C@H](O)[C@H]1O
EC numbers: 2.4.1

The same reaction in each source database:
- MetaCyc RXN-21888: UDP-alpha-D-galactose + beta-D-Gal-(1->3)-alpha-D-GalNAc-(1->3)-alpha-D-GlcNAc-PP-Und => UDP + alpha-D-Gal-(1->3)-beta-D-Gal-(1->3)-alpha-D-GalNAc-(1->3)-alpha-D-GlcNAc-PP-undecaprenol + H+
